Left side:
- 2-methyl-4-chlorophenol [4-chloro-2-methylphenol]: CHEBI:1800; formula C7H7ClO, charge 0; SMILES Cc1cc(Cl)ccc1O
- NADH [NADH(2−)]: CHEBI:57945; formula C21H27N7O14P2, charge -2; SMILES NC(=O)C1=CN([C@@H]2O[C@H](COP(=O)([O-])OP(=O)([O-])OC[C@H]3O[C@@H](n4cnc5c(N)ncnc54)[C@H](O)[C@@H]3O)[C@@H](O)[C@H]2O)C=CC1
- O2 [dioxygen]: CHEBI:15379; formula O2, charge 0; SMILES O=O
- H(+) [hydron]: CHEBI:15378; formula H, charge 1; SMILES [H+]
Right side:
- 5-chloro-3-methylcatechol: CHEBI:28288; formula C7H7ClO2, charge 0; SMILES Cc1cc(Cl)cc(O)c1O
- NAD(+) [NAD(1−)]: CHEBI:57540; formula C21H26N7O14P2, charge -1; SMILES NC(=O)c1ccc[n+]([C@@H]2O[C@H](COP(=O)([O-])OP(=O)([O-])OC[C@H]3O[C@@H](n4cnc5c(N)ncnc54)[C@H](O)[C@@H]3O)[C@@H](O)[C@H]2O)c1
- H2O [water]: CHEBI:15377; formula H2O, charge 0; SMILES O
Reaction SMILES (left to right): CC1=C(O)C=CC(Cl)=C1.NC(=O)C1=CN([C@@H]2O[C@H](COP(=O)([O-])OP(=O)([O-])OC[C@H]3O[C@@H](N4C=NC5=C4N=CN=C5N)[C@H](O)[C@@H]3O)[C@@H](O)[C@H]2O)C=CC1.O=O.[H+]>>CC1=C(O)C(O)=CC(Cl)=C1.NC(=O)C1=CC=C[N+]([C@@H]2O[C@H](COP(=O)([O-])OP(=O)([O-])OC[C@H]3O[C@@H](N4C=NC5=C4N=CN=C5N)[C@H](O)[C@@H]3O)[C@@H](O)[C@H]2O)=C1.[H]O[H]
Status: approved, chemically balanced.

Literature: PMID:16597983

These participants make up RHEA:80615: 2-methyl-4-chlorophenol + NADH + O2 + H(+) = 5-chloro-3-methylcatechol + NAD(+) + H2O
